5,10-dihydro-9-dimethylallylphenazine 1-carboxylate (cpd31440) in ModelSEED biochemistry

formula C18H17N2O2, charge -1, mass 293.344; SMILES CC(C)=CCc1cccc2c1Nc1c(cccc1C(=O)[O-])N2; InChIKey FDBMKUZJJZNEBJ-UHFFFAOYSA-M

Synonyms: 9-(3-methylbut-2-en-1-yl)-5,10-dihydrophenazine-1-carboxylate; 9-prenyl-5,10-dihydrophenazine-1-carboxylate

MetaCyc CPD-16649; ChEBI 78313

Formed in:
- DMAPP + 5,10-dihydro-phenazine-1-carboxylate => PPi + 5,10-dihydro-9-dimethylallylphenazine 1-carboxylate (rxn46260, EC 2.5.1.121)
Consumed in:
- O2 + 5,10-dihydro-9-dimethylallylphenazine 1-carboxylate => H2O + endophenazine A (rxn48485)
- 0.5 O2 + 5,10-dihydro-9-dimethylallylphenazine 1-carboxylate => H2O + endophenazine A (rxn60320)